Reactions and enzymes of one metabolic pathway
-  (EC 1.13.11): 2-mercaptosuccinate + dioxygen = sulfinosuccinate + H+
   note: natural substrates
   ids: MetaCyc RXN-16014
- no enzyme assigned: sulfinosuccinate + H2O = succinate + sulfite + H+
   note: natural substrates
   ids: MetaCyc RXN-16015
Gene names in square brackets are Swiss-Prot proteins with that EC number.

Pathway: mercaptosuccinate degradation (MetaCyc pathway; reactions matched in BKMS-react)